Curated chemical-gene interactions, Comparative Toxicogenomics Database
Organism: Mus musculus

The compound results in increased expression of protein:
- Calca, Tac1, Tac2 (PMID 19458046)
- Cyb5a (PMID 7934086)

Compound: omega-Chloroacetophenone (MeSH D002721)
